Protein complexes predicted from mass spectrometry experiments, hu.MAP 3.0, confidence level 1 of 6 (1 is the highest)
Organism: Homo sapiens

Complex 04200.1: NBPF1, NBPF3
Complex 04201.1: GRIN3B, GRIN3A
Complex 04202.1: CDK18, TTC29, CDK15
Complex 04203.1: CACNA1H, PIGW, JAGN1, TMEM175, B3GNT4, TTYH1, DNAJC4, ANO10, CCDC167, ATP11B, DAGLA
Complex 04204.1: STAM2, PTCH2
Complex 04205.1: MVD, GTF2IRD2B, GTF2IRD2, PHPT1
Complex 04206.1: CYP2C8, CYP2C18
Complex 04207.1: SLC22A2, MBOAT2
Complex 04208.1: TECPR1, ATG16L2, ATG5
Complex 04209.1: VWC2L, ERI3
Complex 04210.1: H2AP, TRADD, PGS1, METTL16
Complex 04211.1: STOM, MYOF
Complex 04212.1: CRYBG2, NEIL3
Complex 04213.1: TOP3A, RMI2, RMI1
Complex 04214.1: OSTM1, PATE1
Complex 04215.1: CYP3A7, UFSP2
Complex 04216.1: SLC9A1, MGAT1, TOR1AIP1
Complex 04217.1: GP5, CLN3
Complex 04218.1: MLYCD, CCL15
Complex 04219.1: ZNF445, ZNF92, ZNF707, RBAK
Complex 04220.1: RALYL, SKA2
Complex 04221.1: PRAMEF10, PRAMEF17
Complex 04222.1: DNAJB2, PDE12, GET4
Complex 04223.1: MFN2, MFN1
Complex 04224.1: USP34, FGF14
Complex 04225.1: DYNC2H1, DYNC2LI1
Complex 04226.1: ADCY9, PRUNE1, PIANP
Complex 04227.1: MROH6, PLEKHG7, LENG9, ARHGAP35
Complex 04228.1: PPP2R5A, C1orf21, DEPP1
Complex 04229.1: FUT3, FAM3B
Complex 04230.1: CIT, TAX1BP3, CDH15, RTKN
Complex 04231.1: MAGEB10, MAGEB18
Complex 04232.1: BOD1L2, PPCDC
Complex 04233.1: DOK2, PLCG1, RGPD4, FN3K
Complex 04234.1: PCBP3, HDAC10
Complex 04235.1: CENPE, BFSP2, TRIP11
Complex 04236.1: RPS27A, FAM78B, TRMT10B, THAP7
Complex 04237.1: NEK10, KIAA0586
Complex 04238.1: AP3D1, AP3M2, AP3S2, AP3B2, AP3S1, AP3M1
Complex 04239.1: YPEL5, RANBP10, MAEA, MKLN1
